One subsystem of iSB619, a genome-scale metabolic model of Staphylococcus aureus subsp. aureus N315: 5 reactions and 4 genes.

1. Choline dehydrogenase, EC 1.1.1.1
   Choline + NAD+ => Betaine aldehyde + H+ + NADH  (cytosol)
   Genes: SA_RS13760

2. Betaine-aldehyde dehydrogenase, EC 1.2.1.8
   Betaine aldehyde + H2O + NAD+ => Glycine betaine + 2 H+ + NADH  (cytosol)
   Genes: SA_RS13765

3. Betaine-aldehyde dehydrogenase, EC 1.2.1.8
   Betaine aldehyde + H2O + NADP+ => Glycine betaine + 2 H+ + NADPH  (cytosol)
   Genes: SA_RS13765

4. Succinyldiaminopimelate transaminase, EC 2.6.1.17
   2-Oxoglutarate + N-Succinyl-LL-2,6-diaminoheptanedioate <=> L-Glutamate + N-Succinyl-2-L-amino-6-oxoheptanedioate  (cytosol)
   Genes: SA_RS13450

5. N-acetylglutamate synthase, EC 2.3.1.1
   Acetyl-CoA + L-Glutamate => N-Acetyl-L-glutamate + CoA + H+  (cytosol)
   Genes: SA_RS01060

Subsystem: Other Amino Acid Metabolism